PET494 (SGD:S000005328)
Organism: Saccharomyces cerevisiae S288C
Type: Gene Ontology causal activity model

Annotated activities:
- PET494 acts in positive regulation of mitochondrial translation [mutant phenotype: PMID 2833749]
- PET494 has translation regulator activity [mutant phenotype: PMID 2833749]
Other statements:
- PET494 (located in mitochondrial inner membrane) [direct assay: PMID 8389363]
- PET494 (located in mitochondrion) [high throughput direct assay: PMID 16823961]